penicillin-binding protein 2B
KEGG ortholog K08724
Symbol: pbpB

[Pathways]
* Peptidoglycan biosynthesis (map00550)
* Metabolic pathways (map01100)

[Functional classification]
* KEGG Orthology (KO) > Brite Hierarchies > Protein families: metabolism > Peptidoglycan biosynthesis and degradation proteins
* Peptidoglycan biosynthesis and degradation proteins > Peptidoglycan biosynthesis and degradation > DD-Transpeptidase (Class B PBP)

[Genes in model organisms]
* Bacillus subtilis subsp. subtilis 168: pbpB

[Cross-references]
* COG: COG0768
* GO: 0008658

[References]
* Yanouri A et al. Cloning and sequencing of the cell division gene pbpB, which encodes penicillin-binding protein 2B in Bacillus subtilis. J Bacteriol 175:7604-16 (1993) PMID:8244929
